Organism: Homo sapiens

Regulation collected from pathway and interaction resources:
E2F4 (Transcription factor E2F4) regulates transcription of [this gene product] [HTRIdb; PMID 17531812]
FOXP3 (Forkhead box protein P3) regulates transcription of [this gene product] [HTRIdb; PMID 20554955]

Intercellular roles and location: intracellular

Target: CCDC191
Identifier: Q8NCU4
Protein name: Coiled-coil domain-containing protein 191